AMP biosynthesis via salvage pathway in Endomicrobium trichonymphae

Class: Purine metabolism

Sub-pathway: AMP from ADP
Step 1 of 1: Adenylate kinase, gene adk (TGRD_102), UniProt B1GZA3, EC 2.7.4.3
  AMP + ATP = 2 ADP [RHEA:12973]
  Location: Cytoplasm
  Function: Catalyzes the reversible transfer of the terminal phosphate group between ATP and AMP. Plays an important role in cellular energy homeostasis and in adenine nucleotide metabolism.
  Evidence for the pathway: by sequence model
